Dysfunctional Glucose Metabolism in Alzheimer’s Disease Onset and Potential Pharmacological Interventions
Dysfunctional Glucose Metabolism in Alzheimer’s Disease Onset and Potential Pharmacological Interventions. Vijay Kumar, et al. Int J Mol Sci. 2022 Sep;23(17):9540. PMC9455726, F5

Proteolytic cleavage of APP. In the non-amyloidogenic pathway, the extracellular domain cleavages by α-secretase and releases the soluble peptide sAPPα. In contrast, the amyloidogenic pathway releases Aβ42, a significant component of Aβ plaques.
